MNXR174831: ATP phosphohydrolase (disaccharide-importing)

Reaction: H(+) [side 1] + ADP [side 1] + beta-cellopentaose [side 1] + phosphate [side 1] = ATP [side 1] + beta-cellopentaose [side 2] + H2O [side 1]
Mass and charge balanced. Transport between compartments.
EC numbers: 3.6.3.18 (Transferred entry: 7.5.2.2)

The same reaction in each source database:
- ModelSEED rxn18512 (ATP phosphohydrolase (disaccharide-importing); 3.6.3.18-RXN.ce.metaexp.CPD-13237_CPD-13237; oligosaccharide-transporting ATPase): H2O [inside] + ATP [inside] + Cellopentaose [outside] = ADP [inside] + Phosphate [inside] + H+ [inside] + Cellopentaose [inside]
